Relations of Homo sapiens 15-dehydro-prostaglandin E1(1-) in Recon X, through Pathway Commons
The pairs below are inferred automatically from reactions and complexes. Any citations are for those, not for the pair itself.

15-dehydro-prostaglandin E1(1-) is used to produce prostaglandin E1(1-) [PMID 8740524, 9740676].